[1-(2-amino-4-methylpentanamido)ethenyl]phosphonate (cpd23666) in ModelSEED biochemistry

formula C8H16N2O4P, charge -1, mass 236.0; SMILES CC(=NC(=O)[C@@H](N)CC(C)C)P(=O)([O-])O; InChIKey ZMXVCCCZQMTFEW-ZETCQYMHSA-M

MetaCyc CPD-12972

Formed in:
- 1-amino-2-phosphorylethylphosphonate + Charged-LEU-tRNAs <=> Phosphate + H+ + [1-(2-amino-4-methylpentanamido)ethenyl]phosphonate + LEU-tRNAs (rxn22313, EC 2.3.2.-)
Consumed in:
- H+ + [1-(2-amino-4-methylpentanamido)ethenyl]phosphonate + Charged-GLY-tRNAs <=> desmethyl dehydrophos + GLY-tRNAs (rxn22314, EC 2.3.2.-)